Reaction: D-galactose + O2 = D-galactono-1,5-lactone + H2O2
Mass and charge balanced.
Compounds:
- D-galactose (MNXM1108176; chebi:4139), C6H12O6, charge 0, SMILES OC[C@H]1OC(O)[C@H](O)[C@@H](O)[C@H]1O
- O2 (MNXM735438; chebi:15379), O2, charge 0, SMILES O=O
- D-galactono-1,5-lactone (MNXM2655; chebi:15945), C6H10O6, charge 0, SMILES O=C1O[C@H](CO)[C@H](O)[C@H](O)[C@H]1O
- H2O2 (MNXM732620; chebi:16240), H2O2, charge 0, SMILES [H]OO[H]

The same reaction in each source database:
- MetaCyc: D-galactopyranose + dioxygen => D-galactono-1,5-lactone + hydrogen peroxide
- Rhea: D-galactose + O2 = D-galactono-1,5-lactone + H2O2
- SABIO-RK: O2 + D-Galactose = H2O2 + D-Galactono-1,5-lactone
- ModelSEED: O2 + Galactose = H2O2 + D-Galactono-1,5-lactone

Names: D-galactose oxidase; glucose oxidase; hexose oxidase
EC numbers: 1.1.3.4 (glucose oxidase); 1.1.3.5 (hexose oxidase)
Source identifiers: MetaCyc RXN-13740, Rhea 59312, SABIO-RK 11801, ModelSEED rxn44965
MetaNetX MNXR151228
